Reaction: 3''-hydroxy-lovastatin acid form [side 1] + H(+) [side 2] + ADP [side 2] + phosphate [side 2] = 3''-hydroxy-lovastatin acid form [side 2] + ATP [side 2] + H2O [side 2]
Mass and charge balanced. Transport between compartments.
Compounds:
- 3''-hydroxy-lovastatin acid form (MNXM1091807; biggM:3hlvstacid)
- H(+) (MNXM1; mnx:PROTON), H, charge 1, SMILES [H+]
- ADP (MNXM40333; chebi:456216), C10H12N5O10P2, charge -3, SMILES NC1=NC=NC2=C1N=CN2[C@@H]1O[C@H](COP(=O)([O-])OP(=O)([O-])[O-])[C@@H](O)[C@H]1O
- phosphate (MNXM9; chebi:43474), HO4P, charge -2, SMILES [H]OP(=O)([O-])[O-]
- ATP (MNXM3; chebi:30616), C10H12N5O13P3, charge -4, SMILES NC1=NC=NC2=C1N=CN2[C@@H]1O[C@H](COP(=O)([O-])OP(=O)([O-])OP(=O)([O-])[O-])[C@@H](O)[C@H]1O
- H2O (WATER; mnx:WATER), H2O, charge 0, SMILES [H]O[H]

The same reaction in each source database:
- BiGG: ADP C10H12N5O10P2 [cytosol] + H+ [cytosol] + Phosphate [cytosol] + 3''-hydroxy-lovastatin acid form [extracellular] = ATP C10H12N5O13P3 [cytosol] + H2O H2O [cytosol] + 3''-hydroxy-lovastatin acid form [cytosol]

Names: Release of 3-hydroxy-lovastatin acid form into bile

Source identifiers: BiGG 3HLVSTACtbc
MetaNetX MNXR153939
